One subsystem of iUMNK88_1353, a genome-scale metabolic model of Escherichia coli UMNK88: 12 reactions and 12 genes.

- 4 Hydroxy 3 Nitro Phenylacetaldehyde + H2O + NAD+ → 4 Hydroxy 3 Nitro Phenylacetic acid + 2 H+ + NADH in the cytosol. Aldehyde dehydrogenase  4 hydroxy 3 nitrophenylacetaldehyde  NAD, encoded by UMNK88_1792.
- H2O + 4 Hydroxyphenylacetyl CoA → 4-Hydroxyphenylacetate + CoA in the cytosol. Phenylacetyl CoA thioesterase (EC 3.1.2.20), encoded by paaD [UMNK88_1803].
- 2 Hydroxyphenylacetyl CoA + H2O → 2-Hydroxyphenylacetate + CoA in the cytosol. Phenylacetyl CoA thioesterase, encoded by paaD [UMNK88_1803].
- 3 Nitrotyramine + H2O + O2 → 4 Hydroxy 3 Nitro Phenylacetaldehyde + Hydrogen peroxide + Ammonium in the periplasm. 3 Nitrotyramine oxygen oxidoreductase deaminating  flavin containing   periplasm, encoded by UMNK88_1793.
- Hydrogen + O2 + Phenylacetyl-CoA → 2 3 Dihydroxy 2 3 dihydrophenylacetyl CoA in the cytosol. Phenylacetyl CoA oxygenase/reductase, encoded by (UMNK88_1795 and UMNK88_1796 and UMNK88_1797 and paaJ [UMNK88_1798] and UMNK88_1799) or (UMNK88_1795 and UMNK88_1796 and UMNK88_1797 and paaJ [UMNK88_1798]).
- 3 4 Dihydroxyphenylacetyl CoA + H2O → 3,4-Dihydroxyphenylacetaldehyde + CoA in the cytosol. Phenylacetyl CoA thioesterase, encoded by paaD [UMNK88_1803].
- 3,4-Dihydroxyphenylacetaldehyde + H2O + NAD+ → 3-4-Dihydroxyphenylacetate + 2 H+ + NADH in the cytosol. Aldehyde dehydrogenase  3 4 dihydroxyphenylacetaldehyde  NAD (EC 1.2.1.5, 1.2.1.29, 1.2.1.3), encoded by UMNK88_1792.
- 4-Hydroxyphenylacetaldehyde + H2O + NAD+ → 4-Hydroxyphenylacetate + 2 H+ + NADH in the cytosol. Aldehyde dehydrogenase  4 hydroxyphenylacetaldehyde  NAD (EC 1.2.1.53), encoded by UMNK88_1792.
- Phenylacetic acid [extracellular space] ⇌ Phenylacetic acid [periplasm]. Phenylacetic acid transport via outer membrane porin, encoded by UMNK88_275 or UMNK88_1082 or UMNK88_1782 or UMNK88_2764.
- 3 Hydroxyphenylacetyl CoA + H2O → 3 Hydroxyphenylacetic acid + CoA in the cytosol. Phenylacetyl CoA thioesterase (EC 3.1.2.23, 3.1.2.20), encoded by paaD [UMNK88_1803].
- 3 5 Dihydroxyphenylacetyl CoA + H2O → 3 5 Dihydroxyphenylacetic acid + CoA in the cytosol. Phenylacetyl CoA thioesterase, encoded by paaD [UMNK88_1803].
- H2O + Phenylacetyl-CoA → CoA + Phenylacetic acid in the cytosol. Phenylacetyl CoA thioesterase (EC 3.1.2.23, 3.1.2.-, 3.1.2.20), encoded by paaD [UMNK88_1803].

Subsystem: Aromatic Acid Breakdown